Glycolysis in Escherichia coli O17:K52:H18 (strain UMN026 / ExPEC)

Class: Carbohydrate degradation

Sub-pathway: D-glyceraldehyde 3-phosphate and glycerone phosphate from D-glucose
Step 2 of 4: Glucose-6-phosphate isomerase, gene pgi (ECUMN_4558), UniProt B7NFW8, EC 5.3.1.9
  alpha-D-glucose 6-phosphate = beta-D-fructose 6-phosphate [RHEA:11816]
  Location: Cytoplasm
  Function: Catalyzes the reversible isomerization of glucose-6-phosphate to fructose-6-phosphate.
  Evidence for the pathway: by sequence model
Step 3 of 4: ATP-dependent 6-phosphofructokinase isozyme 1, gene pfkA (ECUMN_4444), UniProt B7NFL3, EC 2.7.1.11
  beta-D-fructose 6-phosphate + ATP = beta-D-fructose 1,6-bisphosphate + ADP + H(+) [RHEA:16109]
  Cofactors: Mg(2+)
  Regulation: Allosterically activated by ADP and other diphosphonucleosides, and allosterically inhibited by phosphoenolpyruvate.
  Location: Cytoplasm
  Evidence for the pathway: by sequence model

Sub-pathway: D-glyceraldehyde 3-phosphate from glycerone phosphate
Step 1 of 1: Triosephosphate isomerase, gene tpiA (ECUMN_4447), UniProt B7NFL6, EC 5.3.1.1
  D-glyceraldehyde 3-phosphate = dihydroxyacetone phosphate [RHEA:18585]
  Location: Cytoplasm
  Function: Involved in the gluconeogenesis. Catalyzes stereospecifically the conversion of dihydroxyacetone phosphate (DHAP) to D-glyceraldehyde-3-phosphate (G3P).
  Evidence for the pathway: by sequence model

Sub-pathway: pyruvate from D-glyceraldehyde 3-phosphate
Step 3 of 5: 2,3-bisphosphoglycerate-dependent phosphoglycerate mutase, gene gpmA (ECUMN_0839), UniProt B7N9Z7, EC 5.4.2.11
  (2R)-2-phosphoglycerate = (2R)-3-phosphoglycerate [RHEA:15901]
  Function: Catalyzes the interconversion of 2-phosphoglycerate and 3-phosphoglycerate.
  Evidence for the pathway: by sequence model
Step 3 of 5: Probable phosphoglycerate mutase GpmB, gene gpmB (ECUMN_5026), UniProt B7NH70, EC 5.4.2.-
  (2R)-2-phosphoglycerate = (2R)-3-phosphoglycerate [RHEA:15901]
  Evidence for the pathway: by sequence model
Step 4 of 5: Enolase, gene eno (ECUMN_3110), UniProt B7N715, EC 4.2.1.11
  (2R)-2-phosphoglycerate = phosphoenolpyruvate + H2O [RHEA:10164]
  Cofactors: Mg(2+)
  Location: Cytoplasm. Secreted. Cell surface
  Function: Catalyzes the reversible conversion of 2-phosphoglycerate (2-PG) into phosphoenolpyruvate (PEP). It is essential for the degradation of carbohydrates via glycolysis.
  Evidence for the pathway: by sequence model
